EC 3.4.21.91: Flavivirin (BRENDA) (part 7 of 7)
Reaction: Selective hydrolysis of -Xaa-Xaa-/-Yaa- bonds in which each of the Xaa can be either Arg or Lys and Yaa can be either Ser or Ala

Kouretova, J.; Hammamy, M.Z.; Epp, A.; Hardes, K.; Kallis, S.; Zhang, L.; Hilgenfeld, R.; Bartenschlager, R.; Steinmetzer, T. Effects of NS2B-NS3 protease and furin inhibition on West Nile and Dengue virus replication (2017), J. Enzyme Inhib. Med. Chem., 32, 712-721 .
Organisms: Dengue virus, West Nile virus
Ki: 0.0222 mM for N2-[(2S)-4-[3-(aminomethyl)phenyl]-2-[(phenylacetyl)amino]butanoyl]-N-[(trans-4-carbamimidamidocyclohexyl)methyl]-L-lysinamide (pH 8.5, 22°C) [West Nile virus]; 0.025 mM for N2-(phenylacetyl)-L-lysyl-L-lysyl-L-alaninamide (pH 8.5, 22°C) [West Nile virus]; 0.0263 mM for N2-(cyclohexylacetyl)-L-lysyl-L-lysinamide (pH 8.5, 22°C) [West Nile virus]; 0.027 mM for N2-(phenylacetyl)-L-lysyl-L-lysine (pH 8.5, 22°C) [West Nile virus]; 0.0289 mM for N-[(2S)-4-[4-(aminomethyl)phenyl]-1-[[(trans-4-carbamimidamidocyclohexyl)methyl]amino]-1-oxobutan-2-yl]-N2-(phenylacetyl)-L-ornithinamide (pH 8.5, 22°C) [West Nile virus]; 0.0296 mM for N-[(trans-4-carbamimidamidocyclohexyl)methyl]-N2-[(2S)-4-[3-(carbamimidamidomethyl)phenyl]-2-[(phenylacetyl)amino]butanoyl]-L-lysinamide (pH 8.5, 22°C) [West Nile virus]; 0.0298 mM for N-[(trans-4-carbamimidamidocyclohexyl)methyl]-N2-[(2S)-4-(3-carbamimidamidophenyl)-2-[(phenylacetyl)amino]butanoyl]-L-lysinamide (pH 8.5, 22°C) [West Nile virus]; 0.044 mM for N-[(trans-4-carbamimidamidocyclohexyl)methyl]-N2-[(2S)-4-[4-(carbamimidamidomethyl)phenyl]-2-[(phenylacetyl)amino]butanoyl]-L-lysinamide (pH 8.5, 22°C) [West Nile virus]; 0.0442 mM for (2S)-4-[3-(aminomethyl)phenyl]-2-([(2S)-4-[3-(aminomethyl)phenyl]-2-[(phenylacetyl)amino]butanoyl]amino)-N-[(trans-4-carbamimidamidocyclohexyl)methyl]butanamide (pH 8.5, 22°C) [West Nile virus]; 0.05 mM for N2-(phenylacetyl)-L-lysyl-L-lysyl-N2-methylglycinamide (pH 8.5, 22°C) [West Nile virus]; 0.07 mM for N2-(adamant-1-yl(amino)acetyl)-L-lysyl-L-lysinamide (pH 8.5, 22°C) [West Nile virus]; 0.075 mM for N2-(phenylacetyl)-L-lysyl-L-lysyl-D-alaninamide (pH 8.5, 22°C) [West Nile virus]; 0.0756 mM for N-[(2S)-1-[[(trans-4-carbamimidamidocyclohexyl)methyl]amino]-4-[4-(carbamimidamidomethyl)phenyl]-1-oxobutan-2-yl]-N2-(phenylacetyl)-L-lysinamide (pH 8.5, 22°C) [West Nile virus]; 0.0773 mM for N2-[[4-(carbamimidamidomethyl)phenyl]acetyl]-L-arginyl-L-valyl-N-(4-carbamimidoylbenzyl)-L-argininamide (pH 8.5, 22°C) [Dengue virus]; 0.0831 mM for N2-[[4-(carbamimidamidomethyl)phenyl]acetyl]-L-arginyl-3-methyl-L-valyl-N-(4-carbamimidoylbenzyl)-L-argininamide (pH 8.5, 22°C) [Dengue virus]; 0.0853 mM for (2S)-N-[(trans-4-carbamimidamidocyclohexyl)methyl]-4-[4-(carbamimidamidomethyl)phenyl]-2-([(2S)-4-[4-(carbamimidamidomethyl)phenyl]-2-[(phenylacetyl)amino]butanoyl]amino)butanamide (pH 8.5, 22°C) [West Nile virus]; 0.0994 mM for N-[(2S)-1-[[(trans-4-carbamimidamidocyclohexyl)methyl]amino]-4-[3-(carbamimidamidomethyl)cyclohexa-1,5-dien-1-yl]-1-oxobutan-2-yl]-N2-(phenylacetyl)-L-lysinamide (pH 8.5, 22°C) [West Nile virus]; 0.105 mM for N2-(phenylacetyl)-L-lysyl-L-lysyl-L-valinamide (pH 8.5, 22°C) [West Nile virus]; 0.134 mM for N-[(2S)-4-[3-(aminomethyl)phenyl]-1-[[(trans-4-carbamimidamidocyclohexyl)methyl]amino]-1-oxobutan-2-yl]-N2-(phenylacetyl)-L-lysinamide (pH 8.5, 22°C) [West Nile virus]; 0.14 mM for N2-(phenylacetyl)-L-lysyl-L-lysyl-3-methylvalinamide (pH 8.5, 22°C) [West Nile virus]; 0.2 mM for N2-(phenylacetyl)-L-lysyl-L-lysyl-L-prolinamide (pH 8.5, 22°C) [West Nile virus]; 5.5 mM for (2S)-4-[3-(aminomethyl)phenyl]-2-([(2S)-4-[3-(aminomethyl)phenyl]-2-[(phenylacetyl)amino]butanoyl]amino)-N-[(trans-4-carbamimidamidocyclohexyl)methyl]butanamide (pH 8.5, 22°C) [Dengue virus]; 10.8 mM for (2S)-4-[4-(aminomethyl)phenyl]-2-([(2S)-4-[4-(aminomethyl)phenyl]-2-[(phenylacetyl)amino]butanoyl]amino)-N-[(trans-4-carbamimidamidocyclohexyl)methyl]butanamide (pH 8.5, 22°C) [Dengue virus]; 12.4 mM for N2-[(2S)-4-[4-(aminomethyl)phenyl]-2-[(phenylacetyl)amino]butanoyl]-N-[(trans-4-carbamimidamidocyclohexyl)methyl]-L-lysinamide (pH 8.5, 22°C) [Dengue virus]; 14.7 mM for N-[(2S)-1-[[(trans-4-carbamimidamidocyclohexyl)methyl]amino]-4-(4-carbamimidamidophenyl)-1-oxobutan-2-yl]-N2-(phenylacetyl)-L-lysinamide (pH 8.5, 22°C) [Dengue virus]; 17.1 mM for (2S)-N-[(trans-4-carbamimidamidocyclohexyl)methyl]-4-[4-(carbamimidamidomethyl)phenyl]-2-([(2S)-4-[4-(carbamimidamidomethyl)phenyl]-2-[(phenylacetyl)amino]butanoyl]amino)butanamide (pH 8.5, 22°C) [Dengue virus]
Ki: 31.1 mM for N-[(trans-4-carbamimidamidocyclohexyl)methyl]-N2-[(2S)-4-[3-(carbamimidamidomethyl)phenyl]-2-[(phenylacetyl)amino]butanoyl]-L-lysinamide (pH 8.5, 22°C) [Dengue virus]
KM: 0.0475 mM for phenylacetyl-Lys-Lys-Arg-4-nitroanilide (pH 8.5, 22°C) [West Nile virus]; 0.06 mM for phenylacetyl-Lys-Lys-Arg-4-nitroanilide (pH 8.5, 22°C) [Dengue virus]
pH optimum: 8.5 (assay at) [Dengue virus, West Nile virus]
Temperature optimum: 22 °C (assay at room temperature) [Dengue virus, West Nile virus]
Names used: DENV NS2B-NS3 [Dengue virus]; NS2B-NS3 protease [Dengue virus, West Nile virus]; WNV NS2B-NS3 [West Nile virus]

Skorenski, M.; Milewska, A.; Pyrc, K.; Sienczyk, M.; Oleksyszyn, J. Phosphonate inhibitors of West Nile virus NS2B/NS3 protease (2019), J. Enzyme Inhib. Med. Chem., 34, 8-14 .
Organisms: West Nile virus
Protein: WNV
Substrates and products: Pyr-Arg-Thr-Lys-Arg-7-amido-4-methylcoumarin + H2O -> Pyr-Arg-Thr-Lys-Arg + 7-amino-4-methylcoumarin
Inhibitors (-): Cbz-Lys-Arg-(4-GuPhe)P(OPh)2; Cbz-Lys-Arg-(4-GuPhg)P(OPh)2; Cbz-Lys-Arg-Arg; Cbz-Lys-Arg-ArgP(OPh)2; Cbz-Lys-Arg-LysP(OPh)2; diphenyl (1-[[(benzyloxy)carbonyl]amino]-3-carbamimidamidopropyl)phosphonate; diphenyl (1-[[(benzyloxy)carbonyl]amino]-4-carbamimidamidobutyl)phosphonate (12% inhibition); diphenyl (3-amino-1-[[(benzyloxy)carbonyl]amino]-3-oxopropyl)phosphonate (15% inhibition); diphenyl (3-amino-1-[[(benzyloxy)carbonyl]amino]propyl)phosphonate (12% inhibition); diphenyl (5-amino-1-[[(benzyloxy)carbonyl]amino]pentyl)phosphonate; diphenyl ([4-(1H-benzimidazol-1-yl)phenyl][[(benzyloxy)carbonyl]amino]methyl)phosphonate (4% inhibition); diphenyl ([[(benzyloxy)carbonyl]amino][4-(1H-pyrazol-1-yl)phenyl]methyl)phosphonate (5% inhibition); diphenyl ([[(benzyloxy)carbonyl]amino][4-(4-methylpiperazin-1-yl)phenyl]methyl)phosphonate (3% inhibition); diphenyl ([[(benzyloxy)carbonyl]amino][4-(morpholin-4-yl)phenyl]methyl)phosphonate (1% inhibition); diphenyl [(3-aminophenyl)[[(benzyloxy)carbonyl]amino]methyl]phosphonate (8% inhibition); diphenyl [(4-aminophenyl)[[(benzyloxy)carbonyl]amino]methyl]phosphonate (16% inhibition); diphenyl [1-[[(benzyloxy)carbonyl]amino]-3-(carbamimidoylsulfanyl)propyl]phosphonate (22% inhibition); diphenyl [2-(4-aminophenyl)-1-[[(benzyloxy)carbonyl]amino]ethyl]phosphonate (11% inhibition); diphenyl [[[(benzyloxy)carbonyl]amino](3-carbamimidamidophenyl)methyl]phosphonate (11% inhibition); diphenyl [[[(benzyloxy)carbonyl]amino](3-nitrophenyl)methyl]phosphonate (4% inhibition); diphenyl [[[(benzyloxy)carbonyl]amino](4-carbamimidamidophenyl)methyl]phosphonate; diphenyl [[[(benzyloxy)carbonyl]amino](4-carbamimidoylphenyl)methyl]phosphonate (22% inhibition); diphenyl [[[(benzyloxy)carbonyl]amino](4-cyanophenyl)methyl]phosphonate (8% inhibition); diphenyl [[[(benzyloxy)carbonyl]amino](4-nitrophenyl)methyl]phosphonate (3% inhibition); diphenyl [[[(benzyloxy)carbonyl]amino](6-carbamimidoylnaphthalen-2-yl)methyl]phosphonate (12% inhibition); diphenyl [[[(benzyloxy)carbonyl]amino](6-cyanonaphthalen-2-yl)methyl]phosphonate (2% inhibition); diphenyl [[[(benzyloxy)carbonyl]amino](carbamimidamido)methyl]phosphonate; development of a series of alpha-aminoalkylphosphonate diphenyl esters and their peptidyl derivatives as potent inhibitors of the NS2B/NS3 protease. Inhibitor synthesis and mechanism of serine proteases inhibition by alpha-aminoalkylphosphonate diphenyl esters involving the oxyanion hole, overview. Molecular docking; N2-(1,3-thiazol-2-yl)-L-arginyl-N-[(1S)-2-amino-2-oxo-1-(4-[[4-(trifluoromethyl)benzyl]oxy]phenyl)ethyl]-L-lysinamide; N2-(4-[(Z)-[3-(cyclohexylmethyl)-2,4-dioxo-1,3-thiazolidin-5-ylidene]methyl]benzoyl)-L-lysyl-N-[(1S)-2-amino-2-oxo-1-phenylethyl]-L-lysinamide; N2-(biphenyl-4-ylacetyl)-L-lysyl-L-Lys-L-Arg-aldehyde; N2-phenylacetyl-L-Lys-L-Lys-L-Arg-aldehyde; N2-[(3,4-dichlorophenyl)acetyl]-L-lysyl-N-[(1S)-1-(1-carbamimidoylpiperidin-4-yl)-2-oxoethyl]-L-lysinamide
Ki: 0.000006 mM for N2-(biphenyl-4-ylacetyl)-L-lysyl-L-Lys-L-Arg-aldehyde (pH 8.5, 37°C); 0.000009 mM for N2-phenylacetyl-L-Lys-L-Lys-L-Arg-aldehyde (pH 8.5, 37°C); 0.000039 mM for N2-(1,3-thiazol-2-yl)-L-arginyl-N-[(1S)-2-amino-2-oxo-1-(4-[[4-(trifluoromethyl)benzyl]oxy]phenyl)ethyl]-L-lysinamide (pH 8.5, 37°C); 0.00012 mM for Cbz-Lys-Arg-Arg (pH 8.5, 37°C); 0.00013 mM for N2-[(3,4-dichlorophenyl)acetyl]-L-lysyl-N-[(1S)-1-(1-carbamimidoylpiperidin-4-yl)-2-oxoethyl]-L-lysinamide (pH 8.5, 37°C); 0.0004 mM for Cbz-Lys-Arg-(4-GuPhe)P(OPh)2 (pH 8.5, 37°C); 0.0007 mM for Cbz-Lys-Arg-(4-GuPhg)P(OPh)2 (pH 8.5, 37°C); 0.00075 mM for N2-(4-[(Z)-[3-(cyclohexylmethyl)-2,4-dioxo-1,3-thiazolidin-5-ylidene]methyl]benzoyl)-L-lysyl-N-[(1S)-2-amino-2-oxo-1-phenylethyl]-L-lysinamide (pH 8.5, 37°C); 0.003 mM for Cbz-Lys-Arg-ArgP(OPh)2 (pH 8.5, 37°C); 0.004 mM for diphenyl [[[(benzyloxy)carbonyl]amino](carbamimidamido)methyl]phosphonate (pH 8.5, 37°C); 0.008 mM for Cbz-Lys-Arg-LysP(OPh)2 (pH 8.5, 37°C); 0.01 mM for diphenyl [[[(benzyloxy)carbonyl]amino](4-carbamimidamidophenyl)methyl]phosphonate (pH 8.5, 37°C); 0.013 mM for diphenyl (1-[[(benzyloxy)carbonyl]amino]-3-carbamimidamidopropyl)phosphonate (pH 8.5, 37°C); 0.022 mM for diphenyl (5-amino-1-[[(benzyloxy)carbonyl]amino]pentyl)phosphonate (pH 8.5, 37°C)
KM: 0.059 mM for Pyr-Arg-Thr-Lys-Arg-7-amido-4-methylcoumarin (pH 8.5, 37°C)
pH optimum: 8.5 (assay at)
Temperature optimum: 37 °C (assay at)
Application: drug development (the viral serine protease NS2B/NS3 is an attractive target for the development of anti-WNV agents)
Names used: NS2B/NS3 protease; viral serine protease NS2B/NS3

Yotmanee, P.; Rungrotmongkol, T.; Wichapong, K.; Choi, S.B.; Wahab, H.A.; Kungwan, N.; Hannongbua, S. Binding specificity of polypeptide substrates in NS2B/NS3pro serine protease of dengue virus type 2 A molecular dynamics study (2015), J. Mol. Graph. Model., 60, 24-33 .
Organisms: Dengue virus type 2, Dengue virus type 2 Thailand/NGS-C/1944
Protein: Q91H74 (DENV-2) [Dengue virus type 2, Dengue virus type 2 Thailand/NGS-C/1944]
Substrates and products: molecular dynamics simulations of the NS2B/NS3 protease complexes with six peptide substrates (capsid, intNS3, 2A/2B, 4B/5, 3/4A and 2B/3 containing the proteolytic site between P1 and P1' subsites) of DENV type 2 to compare the specificity of the protein-substrate binding recognition [Dengue virus type 2, Dengue virus type 2 Thailand/NGS-C/1944]
Inhibitors (-): benzoyl-Nle-KRR (homology model of the DV2 NS2B/NS3pro complexed with the peptidic inhibitor based on West nile virus structure) [Dengue virus type 2]
Function: molecular dynamics simulations of the NS2B/NS3 protease complexes with six peptide substrates (capsid, intNS3, 2A/2B, 4B/5, 3/4A and 2B/3 containing the proteolytic site between P1 and P1' subsites) of DENV type 2 to compare the specificity of the protein-substrate binding recognition, overview. Although all substrates are in the active conformation for cleavage reaction by NS2B/NS3 protease, their binding strength is different. The simulated results of intermolecular hydrogen bonds and decomposition energies suggest that among the ten substrate residues (P5-P5') the P1 and P2 subsites play a major role in the binding with the focused protease. The arginine residue at these two subsites shows preferential binding at the active site. Besides, the P3, P1', P2' and P4' subsites show a less contribution in binding interaction. The catalytic water is detected nearby the carbonyl oxygen of the P1 reacting center of the capsid, intNS3, 2A/2B and 4B/5 peptides. The order of absolute binding free energy between these substrates and the NS2B/NS3 protease is capsid, intNS3, 2A/2B, 4B/5, 3/4A, 2B/3 in descending order in a relative correspondence with previous experimentally derived values. Hydrogen bond patterns of substrate binding [Dengue virus type 2]; physiological function (the virus possesses a two-component (NS2B/NS3) serine protease that cleaves the viral precursor proteins) [Dengue virus type 2]
Names used: DV2 NS2B/NS3pro [Dengue virus type 2]; NS2B/NS3pro serine protease [Dengue virus type 2]

Phoo, W.W.; Li, Y.; Zhang, Z.; Lee, M.Y.; Loh, Y.R.; Tan, Y.B.; Ng, E.Y.; Lescar, J.; Kang, C.; Luo, D. Structure of the NS2B-NS3 protease from Zika virus after self-cleavage (2016), Nat. Commun., 7, 13410 .
Organisms: Zika virus
Protein: H8XX12 (ZIKV)
Substrates and products: benzoyl-Nle-Lys-Arg-Arg-7-amido-4-methylcoumarin + H2O -> benzoyl-Nle-Lys-Arg-Arg + 7-amino-4-methylcoumarin; the enzyme performs self-cleavage processes viral polyproteins. Protease activity analysis of gZiPro, eZiPro and bZiPro
Cofactors: NS2B cofactor
Inhibitors (-): Bovine pancreatic trypsin inhibitor (BPTI)
Ki: inhibition kinetics
KM: Michaelis-Menten kinetics
Function: structure of the NS2B-NS3 protease from Zika virus after self-cleavage. Analysis of the post-proteolysis state structure of the enzyme during viral polyprotein processing providing insights into peptide substrate recognition by the protease, Protease activity analysis of gZiPro, eZiPro and bZiPro; physiological function (the viral protease that processes viral polyproteins)
Post-translational modification: proteolytic modification (structure of the NS2B-NS3 protease from Zika virus after self-cleavage)
Variants: construction of eZiPro that contains the NS2B cofactor region (residues 45-96) linked with NS3 protein (residues 1-177) through the last five residues of NS2B (K126TGKR130), and the gZiPro construct, which is similar except that the G4SG4 linker replaced K126TGKR130 of NS2B. Protease activity analysis of gZiPro, eZiPro and bZiPro
pH optimum: 8.5 (assay at)
Temperature optimum: 22 °C (assay at room temperature)
Crystal structure: purified NS2B-NS3 protease complexed with the last four amino acids of the NS2B cofactor bound at the NS3 active site, sitting drop vapour diffusion method, mixing of 0.001 ml of 40 mg/ml protein solution with 0.001 ml of reservoir solution containing 0.2 M Na-malonate, pH 4.0, 10% PEG 3350, 18°C, two days, X-ray diffraction structure determination and analysis at 1.84 A resolution
Cloning: codon optimized cDNA encoding NS2B-NS3, recombinant expression of His-tagged wild-type enzyme and constructs in Escherichia coli strain BL21(DE3)
Purification: recombinant His-tagged enzyme from Escherichia coli strain BL21(DE3) by nickel affinity chromatography, tag cleavage via thrombin, dialysis, and gel filtration
Names used: non-structural protein NS2B-NS3 protease; NS2B-NS3 protease

Woestenenk, E.; Agback, P.; Unnerstale, S.; Henderson, I.; Agback, T. Co-refolding of a functional complex of Dengue NS3 protease and NS2B co-factor domain and backbone resonance assignment by solution NMR (2017), Protein Expr. Purif., 140, 16-27 .
Organisms: Dengue virus
Protein: DENV2
Substrates and products: benzoyl-Nle-Lys-Arg-Arg-7-amido-4-methylcoumarin + H2O -> benzoyl-Nle-Lys-Arg-Arg + 7-amino-4-methylcoumarin
Cofactors: NS2B cofactor (essential)
Inhibitors (-): 2,6-difluoro-benzoyl-Nle-Lys-Arg-Arg-CF3-ketone; benzoyl-Nle-Lys-Arg-Arg-B(OH)2 (dynamics of NS2B and NS3pro in the presence of the peptidic inhibitor); unlinked NS2B-NS3 complex bound to a peptidic boronic acid inhibitor
IC50: 0.000019 mM for 2,6-difluoro-benzoyl-Nle-Lys-Arg-Arg-CF3-ketone (pH 7.4, temperature not specified in the publication, versus the linked NS2B-NS3 complex); 0.000038 mM for benzoyl-Nle-Lys-Arg-Arg-B(OH)2 (pH 7.4, temperature not specified in the publication, versus the linked NS2B-NS3 complex)
Variants: separate expression of dengue virus NS3 protease and its NS2B cofactor domain and efficient co-refolding to form a stable complex, method evaluation, overview. This straightforward and robust method allows for separate isotope labeling of the two proteins, facilitating analysis by NMR spectroscopy, detailed overview. Unlinked NS2B-NS3pro behaves better in NMR spectroscopy than linked NS2B-NS3pro, which has resulted in the backbone resonance assignment of the unlinked NS2B-NS3 complex bound to a peptidic boronic acid inhibitor
pH optimum: 7.4 (assay at)
Crystal structure: purified recombinant linked NS2B-NS3pro, X-ray diffraction structure determination and analysis at 1.6 A resolution
Cloning: separate recombinant expression of N-terminally His-tagged DENV virus 2 NS2B and NS3pro in Escherichia coli in inclusion bodies
Purification: recombinant separately expressed His-tagged NS2B and NS3pro from Escherichia coli, refolded and forming the active complex, by nickel affinity chromatography, tag cleavage by thrombin and/or TEV protease, and another step of nickel affinity chromatography, and gel filtration
Renaturation: recombinant separately expressed His-tagged NS2B and NS3pro from Escherichia coli are co-refolded by one-step dialysis overnight at 4°C in a 2:1 M NS2B:NS3pro ratio to maximize formation of the active complex. The refolding buffer is 25 mM Tris, pH 8.5 (set at 4°C), 5% glycerol, and 100 mM NaCl
Names used: Dengue NS3 protease; NS2B-NS3 complex; NS2B-NS3pro

Lei, J.; Hansen, G.; Nitsche, C.; Klein, C.D.; Zhang, L.; Hilgenfeld, R. Crystal structure of Zika virus NS2B-NS3 protease in complex with a boronate inhibitor (2016), Science, 353, 503-505 .
Organisms: Zika virus, Zika virus Brazilian isolate BeH823339
Protein: A0A140DLX4 (ZIKV) [Zika virus, Zika virus Brazilian isolate BeH823339]
Substrates and products: benzoyl-norleucyl-lysyl-lysyl-argininyl-7-amido-4-methylcoumarin + H2O -> benzoyl-norleucyl-lysyl-lysyl-arginine + 7-amino-4-methylcoumarin [Zika virus, Zika virus Brazilian isolate BeH823339]
Inhibitors (-): 4-(aminomethyl)-Nalpha-benzoyl-N-[(1R)-4-carbamimidamido-1-(dihydroxyboranyl)butyl]-L-phenylalaninamide (cn-716, ZIKV protease in complex with a peptidomimetic boronic acid inhibitor reveals a cyclic diester between the boronic acid and glycerol, enzyme binding structure, binds to the active site, crystal structure analysis, detailed overview) [Zika virus]
Function: physiological function (the Zika virus (ZIKV) relies on its NS2B/NS3 protease for polyprotein processing) [Zika virus]
Crystal structure: purified ZIKV protease in complex with a peptidomimetic boronic acid inhibitor, X-ray diffraction structure determination and analysis at 2.7 A resolution [Zika virus]
Names used: NS2B-NS3 protease [Zika virus]

Zhang, Z.; Li, Y.; Loh, Y.R.; Phoo, W.W.; Hung, A.W.; Kang, C.; Luo, D. Crystal structure of unlinked NS2B-NS3 protease from Zika virus (2016), Science, 354, 1597-1600 .
Organisms: Zika virus
Protein: ZIKV
Cofactors: NS2B cofactor
Function: the unlinked NS2B-NS3 protease adopts a closed conformation in which NS2B engages NS3 to form an empty substrate-binding site; physiological function (viral NS2B-NS3 protease processes viral polyprotein and is essential for the virus replication)
Crystal structure: purified free NS2B-NS3 protease and complexed with a peptide reversely oriented at the active site, X-ray diffraction structure determination and analysis at 1.58 A resolution. A second protease in the same crystal binds to the residues K14K15G16E17 from the neighboring NS3 in reverse orientation, resisting proteolysis
Application: drug development (the enzyme is a target for the development of structure-based antiviral drugs against ZIKV and related pathogenic flaviviruses)
Names used: NS2B-NS3 protease

Li, Y.; Zhang, Z.; Phoo, W.W.; Loh, Y.R.; Wang, W.; Liu, S.; Chen, M.W.; Hung, A.W.; Keller, T.H.; Luo, D.; Kang, C. Structural dynamics of Zika virus NS2B-NS3 protease binding to dipeptide inhibitors (2017), Structure, 25, 1242-1250 .
Organisms: Zika virus
Protein: ZIKV
Substrates and products: benzoyl-Nle-Lys-Arg-Arg-7-amido-4-methylcoumarin + H2O -> benzoyl-Nle-Lys-Arg-Arg + 7-amino-4-methylcoumarin
Cofactors: NS2B cofactor
Inhibitors (-): (S)-2-acetamido-6-amino-N-((S)-5-guanidino-1-oxopentan-2-yl)hexanamide (inhibitor-enzyme interaction analysis, crystal structure analysis of the complex, NMR spectrometry, overview); acetyl-K-agmatine (acetyl-K-agmatine is weakly bound by the ZIKV protease and does inhibit the enzyme. The Arg and Lys residues of acyl-KR-COOH occupy the S1 and S2 sites of the protease, respectively); structural dynamics of Zika virus NS2B-NS3 protease binding to dipeptide inhibitors, overview. The unlinked protease forms the closed conformation and the aldehyde group from the inhibitor forms a covalent bond with the side chain of S135. Compounds derived from protease substrate bind to the protease active site. Nuclear magnetic resonance studies demonstrate that the protease-inhibitor complex is in the closed conformation in solution. No inhibition by acyl-KR-COOH
IC50: 0.000208 mM for (S)-2-acetamido-6-amino-N-((S)-5-guanidino-1-oxopentan-2-yl)hexanamide (pH and temperature not specified in the publication)
Function: the viral protease is a two-component serine protease formed by the N-terminal part of NS3 and the cofactor region of NS2B, a membrane protein essential for the membrane location of NS3
Crystal structure: purified enzyme complex with bound inhibitor (S)-2-acetamido-6-amino-N-((S)-5-guanidino-1-oxopentan-2-yl)hexanamide, X-ray diffraction structure determination and analysis at 2.4 A resolution
Names used: NS2B-NS3 protease

Li, Y.; Zhang, Z.; Phoo, W.W.; Loh, Y.R.; Li, R.; Yang, H.Y.; Jansson, A.E.; Hill, J.; Keller, T.H.; Nacro, K.; Luo, D.; Kang, C. Structural insights into the inhibition of Zika virus NS2B-NS3 protease by a small-molecule inhibitor (2018), Structure, 26, 555-564.e3 .
Organisms: Zika virus
Substrates and products: benzoyl-Nle-Lys-Arg-Arg-7-amido-4-methylcoumarin + H2O -> benzoyl-Nle-Lys-Arg-Arg + 7-amino-4-methylcoumarin
Cofactors: NS2B cofactor (the viral protease is a two-component serine protease formed by the N-terminal part of NS3 and the cofactor region of NS2B, a membrane protein essential for the membrane location of NS3. The NS2B mutant C143S cannot form the disulfide bond between C143 residues of neighboring NS3)
Inhibitors (-): 5-amino-1-((4-methoxyphenyl)sulfonyl)-1H-pyrazol-3-ol; 5-amino-1-((4-methoxyphenyl)sulfonyl)-1H-pyrazol-3-yl benzoate (the benzoyl moiety of the inhibitor forms a covalent bond with the side chain of S135. Structure and dynamics of bZiPro-inhibitor complex in solution); structural insights into the inhibition of Zika virus NS2B-NS3 protease by a small-molecule inhibitor, structure and dynamics, overview. 5-amino-1-((4-methoxyphenyl)sulfonyl)-1H-pyrazol-3-yl benzoate stabilizes the closed conformation of ZIKV protease. Upon hydrolysis in situ into two fragments, the benzoyl group of the inhibitor forms a covalent bond with the side chain of catalytic residue S135, whereas the second fragment exhibits no obvious molecular interactions with the protease, detailed mechanism of action of a covalent inhibitor. Unique adduct of the benzoyl moiety to residue S135
IC50: 0.0015 mM for 5-amino-1-((4-methoxyphenyl)sulfonyl)-1H-pyrazol-3-yl benzoate (20 mM Tris pH 8.5, 10% glycerol, 0.01% Triton X-100, 37°C)
Function: the viral protease is a two-component serine protease formed by the N-terminal part of NS3 and the cofactor region of NS2B, a membrane protein essential for the membrane location of NS3
Variants: C143S (site-directed mutagenesis, the NS2B mutant cannot form the disulfide bond between C143 residues of neighboring NS3)
Subunits: dimer (Zika protease is able to form a dimer, and a disulfide bond between C143 residues of neighboring NS3 in the crystal is observed)
Crystal structure: purified bZiPro (C143S)-inhibitor 5-amino-1-((4-methoxyphenyl)sulfonyl)-1H-pyrazol-3-yl benzoate complex and bZiPro (C143S)-Ac-Lys-Arg complex, X-ray diffraction structure determination and analysis at 1.90 A and 1.51 A resolution, respectively
Names used: NS2B-NS3 protease; Zika protease; Zika virus NS2B-NS3 protease